One subsystem of iWFL_1372, a genome-scale metabolic model of Escherichia coli W: 1 reaction.

1. Urocanase, EC 4.2.1.49
   H2O + Urocanate → 4-Imidazolone-5-propanoate  (cytosol) Closed in the default model.

Subsystem: Histidine metabolism